Curated chemical-gene interactions, Comparative Toxicogenomics Database
Organism: Danio rerio

Effects on cell and tissue processes:
- [the compound results in increased negative regulation of appetite] which results in decreased larval feeding behavior (PMID 24978347)

Compound: Phentermine (MeSH D010645)
